Reaction: H(+) [side 1] + ADP [side 1] + schizopeptin 791 [side 1] + phosphate [side 1] = ATP [side 1] + schizopeptin 791 [side 2] + H2O [side 1]
Mass and charge balanced. Transport between compartments.
Compounds:
- H(+) (MNXM1; mnx:PROTON), H, charge 1, SMILES [H+]
- ADP (MNXM40333; chebi:456216), C10H12N5O10P2, charge -3, SMILES NC1=NC=NC2=C1N=CN2[C@@H]1O[C@H](COP(=O)([O-])OP(=O)([O-])[O-])[C@@H](O)[C@H]1O
- schizopeptin 791 (MNXM740503; metacycM:CPD-10408), C42H60N7O8, charge -1, SMILES CC[C@H](C)[C@@H]1NC(=O)[C@H](NC(=O)N[C@@H](C(=O)[O-])[C@@H](C)CC)CCCCNC(=O)[C@H](CC2=CC=CC=C2)NC(=O)[C@H](C)N(C)C(=O)[C@@H](CCC2=CC=CC=C2)NC1=O
- phosphate (MNXM9; chebi:43474), HO4P, charge -2, SMILES [H]OP(=O)([O-])[O-]
- ATP (MNXM3; chebi:30616), C10H12N5O13P3, charge -4, SMILES NC1=NC=NC2=C1N=CN2[C@@H]1O[C@H](COP(=O)([O-])OP(=O)([O-])OP(=O)([O-])[O-])[C@@H](O)[C@H]1O
- H2O (WATER; mnx:WATER), H2O, charge 0, SMILES [H]O[H]

The same reaction in each source database:
- ModelSEED: H2O [inside] + ATP [inside] + schizopeptin 791 [outside] = ADP [inside] + Phosphate [inside] + H+ [inside] + schizopeptin 791 [inside]

Names: oligopeptide-transporting ATPase; 3.6.3.23-RXN.ce.metaexp.CPD-10408_CPD-10408; ATP phosphohydrolase (oligopeptide-importing); oligopeptide permease
EC numbers: 3.6.3.23 (Transferred entry: 7.4.2.6)
Source identifiers: ModelSEED rxn18627
MetaNetX MNXR174940
